Maltose
Homo sapiens, Comparative Toxicogenomics Database, MeSH D008320

Interactions in context:
- Maltose inhibits the reaction [SLC2A2 protein results in increased transport of Deoxyglucose] (PMID 8457197)
- Maltose inhibits the reaction [SLC2A2 protein results in increased transport of Fructose] (PMID 8457197)
- Maltose inhibits the reaction [SLC2A3 protein results in increased transport of Deoxyglucose] (PMID 8457197)
- Maltose inhibits the reaction [SLC2A3 protein results in increased transport of Galactose] (PMID 8457197)

Effects on cell and tissue processes:
- [aristolochic acid I affects cellular metabolic process] which results in increased abundance of Maltose, in Kidney, Cell Line (PMID 33212167)
- [ochratoxin A affects regulation of cellular metabolic process] which results in increased abundance of Maltose, in Kidney Tubules, Proximal, Cell Line (PMID 30559759)
- [potassium bromate affects regulation of cellular metabolic process] which results in decreased abundance of Maltose, in Kidney Tubules, Proximal, Cell Line (PMID 30559759)
